Pathway figure: Impact of uric acid in inflammatory cancer transformation
Paper: Serum uric acid and its metabolism-a vital factor in the inflammatory transformation of cancer. Zongping Li, et al. J Adv Res. 2026 May;83(NA). PMC13131520, F4
Candidate Homo sapiens genes, from OCR of the figure and alias matching: IMPACT, JUN, MTOR

Caption: The impact of uric acid in inflammatory cancer transformation. High UA levels contribute to the establishment of a sustained pro-inflammatory microenvironment through a variety of mechanisms, including remodeling of immune cell composition, activating specific signaling pathways, altering the metabolic milieu, and dynamically regulating immune checkpoint molecules. These processes collectively promote oncogenesis by facilitating genomic instability and cellular proliferation, fostering a highly immunosuppressive TME. AKT: Protein kinase B; AP-1: activator protein-1; Bcl-2: B-cell lymphoma-2; Caspase-1: Cysteine-aspartate-specific protease-1; CD8: Cluster of differentiation 8; HIF-1α: hypoxia-inducible factor-1α; HPRT: Hypoxanthine-guanine phosphoribosyltransferase; IL-10: Interleukin-10; IL-1β: Interleukin-1β; IL-6: Interleukin-6; JAK: Janus Activated Kinase; MAPK: Mitogen-activated protein kinases; MDSC: Myeloid-derived suppressor cells; MMPs: Matrix metalloproteinases; mTOR: Mammalian target of rapamycin; NF-κB: nuclear factor kappa-B; NLRP3: nucleotide-binding domain leucine-rich repeat and pyrin domain containing receptor 3; PDGF: Platelet-derived growth factor; PD-L1: Programmed cell death ligand 1; PI3K: Phosphoinositide 3-kinase; ROS: Reactive oxygen species; STAT3: Signal transducer and activator of transcription 3; TAMs: Tumor-associated macrophages; TGFβ: Transforming growth factor-β; Treg: Regulatory T cells; VEGF: Vascular endothelial growth factor; XOR: Xanthine oxidoreductase
